Organism: Staphylococcus aureus (strain Mu50 / ATCC 700699)

Member: Aconitate hydratase A, gene acnA (SAV1350), UniProt P63433, EC 4.2.1.3, 4.2.1.99
  citrate = D-threo-isocitrate [RHEA:10336]
  (2S,3R)-3-hydroxybutane-1,2,3-tricarboxylate = 2-methyl-cis-aconitate + H2O [RHEA:17941]
  Cofactors: [4Fe-4S] cluster
  Evidence for the pathway: by similarity

Pathway: propanoate degradation (organic acid metabolism) in Staphylococcus aureus (strain Mu50 / ATCC 700699).
